Suppression of Keap1 cysteine oxidation leads to NFE2/Nrf2 repression
Key event relationship 3684, AOP-Wiki
Upstream event: Suppression of Keap1 cysteine oxidation
Downstream event: NFE2/Nrf2 repression

Part of:
- Suppression of Keap1 cysteine oxidation leading to liver inflammation (AOP 615)